A lipid-related gene of Arabidopsis thaliana (LIPID MAPS Proteome Database).

EC Number: 3.1.1.-
Similarity: Belongs to the 'GDSL' lipolytic enzyme family. {ECO:0000305}.
Subcellular Location: Secreted {ECO:0000305}.
BioCyc pathways: sinapate ester biosynthesis
GO function: hydrolase activity, acting on ester bonds (IEA)
GO process: lipid catabolic process (IEA)
GO component: extracellular region (IEA)
Domains: Lipase, GDSL

The entry described above is AT1G28570, GDSL esterase/lipase (Arabidopsis thaliana).